Candidate Homo sapiens genes, from OCR of the figure and alias matching: MIR421, DANCR, MALAT1, MIR623

Caption: A summary diagram of miRNAs, lncRNAs and circRNAs participated in the drug resistance of gastric cancer. Several miRNAs, lncRNAs and circRNAs have been found to be involved in gastric cancer drug resistance by influencing apoptosis, DNA repair, cell cycle, proliferation, autophagy, epithelial-mesenchymal transition, and cancer stem cell through regulating expression of potential target genes and related signaling pathway
Paper: Noncoding RNAs in gastric cancer: implications for drug resistance. Ling Wei, et al. Mol Cancer. 2020;19:62. PMC7081551, Fig. 1
Pathway figure: Summary diagram of miRNAs, lncRNAs and circRNAs participated in the drug resistance of gastric cancer
